Pathway figure: Lymphocyte‐mediated chronic inflammatory responses
Paper: Prostaglandin‐cytokine crosstalk in chronic inflammation. Chengcan Yao, et al. Br J Pharmacol. 2019 Feb;176(3):337-354. PMC6329627, F2
Automatic matches of the figure's words to Homo sapiens gene names (unchecked): HLA-DRB1, IL25, PGD, IL33, TSLP
Automatic matches of the figure's words to Mus musculus gene names (unchecked): Ad, Pgd, Tslp

Caption: PG‐cytokine crosstalk in the regulation of lymphocyte‐mediated chronic inflammatory responses. (A) PGE2 and PGI2 crosstalk with IL‐12 and IL‐23 signalling pathways in Th1 and Th17/Th22 cells, respectively, and promote differentiation and expansion of these Th cell subsets both in vitro and in vivo, producing inflammatory cytokines such as IFN‐γ, IL‐17A, IL‐17F and IL‐22. These PG actions underlie Th1 and Th17 cell‐mediated autoimmune inflammation in mouse models of MS, RA, IBD, atopic dermatitis (AD) and psoriasis. (B) In response to IL‐23 stimulation, type 3 innate lymphoid cells (ILC3) produce the cytokine IL‐22, critical to epithelial homeostasis and modulation of inflammation. PGE2 has been shown to augment IL‐23‐induced IL‐22 production from ILC3s through the EP4‐cAMP‐PKA pathway, facilitating intestinal epithelial homeostasis and control of systemic inflammation. (C) PGE2 and PGI2 inhibit antigen‐dependent activation of Th2 cells and production of type 2 cytokines (e.g. IL‐4, IL‐5, IL‐13) and thus limit type 2 allergic inflammation. In contrast, PGD2 promotes allergic inflammation through DP2 receptor‐mediated Th2 cell migration. (D) Epithelial cytokines such as IL‐25, IL‐33 or thymic stromal lymphopoietin (TSLP) stimulate ILC2 to produce type 2 cytokines, developing type 2 allergic immune diseases such as asthma and AD. While PGD2 promotes type 2 allergic immune responses through driving ILC2 cell migration via DP2 receptors, PGI2 and PGE2 inhibit allergic immune responses through suppressing epithelial cytokine‐induced production of type 2 cytokines from ILC2 cells.
